Reaction: L glycinylserine [side 1] + H(+) [side 1] + ADP [side 1] + phosphate [side 1] = L glycinylserine [side 2] + ATP [side 1] + H2O [side 1]
Mass and charge balanced. Transport between compartments.
Compounds:
- L glycinylserine (MNXM1093071; biggM:glyser)
- H(+) (MNXM1; mnx:PROTON), H, charge 1, SMILES [H+]
- ADP (MNXM40333; chebi:456216), C10H12N5O10P2, charge -3, SMILES NC1=NC=NC2=C1N=CN2[C@@H]1O[C@H](COP(=O)([O-])OP(=O)([O-])[O-])[C@@H](O)[C@H]1O
- phosphate (MNXM9; chebi:43474), HO4P, charge -2, SMILES [H]OP(=O)([O-])[O-]
- ATP (MNXM3; chebi:30616), C10H12N5O13P3, charge -4, SMILES NC1=NC=NC2=C1N=CN2[C@@H]1O[C@H](COP(=O)([O-])OP(=O)([O-])OP(=O)([O-])[O-])[C@@H](O)[C@H]1O
- H2O (WATER; mnx:WATER), H2O, charge 0, SMILES [H]O[H]

The same reaction in each source database:
- BiGG: ADP C10H12N5O10P2 [cytosol] + H+ [cytosol] + Phosphate [cytosol] + L glycinylserine [cytosol] = ATP C10H12N5O13P3 [cytosol] + H2O H2O [cytosol] + L glycinylserine [periplasm]

Names: L Glycinylserine Gly Ser transport via ABC system periplasm

Source identifiers: BiGG GLYSERabcpp
MetaNetX MNXR157885
